Reaction: NADH + H+ + O2 + 3,4-Dihydroxybenzoate <-> NAD+ + H2O + CO2 + Benzene-1,2,4-triol (SABIO-RK)